EC 1.10.3.2: laccase (BRENDA) (part 16 of 24)
Reaction: 4 benzenediol +

Protein in Albifimbria verrucaria: studied in [Sulistyaningdyah 2004, Khatami 2022]
Substrates and products in Albifimbria verrucaria: 2,2'-azinobis(3-ethylbenzothiazoline-6-sulfonic acid) + O2 -> ? + H2O (53% of the activity with phenol) [Sulistyaningdyah 2004]; 2,4-dichlorophenol + 4-aminoantipyrine + O2 -> ? + H2O (80% of the activity with phenol) [Sulistyaningdyah 2004]; 2,6-dichlorophenol + 4-aminoantipyrine + O2 -> ? + H2O (49% of the activity with phenol) [Sulistyaningdyah 2004]; 2,6-dimethoxyphenol + 4-aminoantipyrine + O2 -> ? + H2O (3840% of the activity with phenol) [Sulistyaningdyah 2004]; 4-aminoantipyrine + phenol + O2 -> ? + H2O [Sulistyaningdyah 2004]; caffeic acid + 4-aminoantipyrine + O2 -> ? + H2O (713% of the activity with phenol) [Sulistyaningdyah 2004]; catechol + 4-aminoantipyrine + O2 -> ? + H2O (1340% of the activity with phenol) [Sulistyaningdyah 2004]; diethylaniline + 4-aminoantipyrine + O2 -> ? + H2O (10% of the activity with phenol) [Sulistyaningdyah 2004]; dimethylaniline + 4-aminoantipyrine + O2 -> ? + H2O (40% of the activity with phenol) [Sulistyaningdyah 2004]; guaiacol + 4-aminoantipyrine + O2 -> ? + H2O (1500% of the activity with phenol) [Sulistyaningdyah 2004]; hydrocaffeic acid + 4-aminoantipyrine + O2 -> ? + H2O (1200% of the activity with phenol) [Sulistyaningdyah 2004]; hydroquinone + 4-aminoantipyrine + O2 -> ? + H2O (494% of the activity with phenol) [Sulistyaningdyah 2004]; m-chlorophenol + 4-aminoantipyrine + O2 -> ? + H2O (80% of the activity with phenol) [Sulistyaningdyah 2004]; N,N-dimethyl-p-phenylenediamine + 4-aminoantipyrine + O2 -> ? + H2O (900% of the activity with phenol) [Sulistyaningdyah 2004]; N-ethyl-N-(2-hydroxy-3-sulfopropyl)-3-methylaniline + 4-aminoantipyrine + O2 -> ? + H2O (15% of the activity with phenol) [Sulistyaningdyah 2004]; o-chlorophenol + 4-aminoantipyrine + O2 -> ? + H2O (190% of the activity with phenol) [Sulistyaningdyah 2004]; o-cresol + 4-aminoantipyrine + O2 -> ? + H2O (816% of the activity with phenol) [Sulistyaningdyah 2004]; p-hydroxybenzoic acid + 4-aminoantipyrine + O2 -> ? + H2O (52% of the activity with phenol) [Sulistyaningdyah 2004]; p-phenylenediamine + 4-aminoantipyrine + O2 -> ? + H2O (563% of the activity with phenol) [Sulistyaningdyah 2004]; p-toluidine + 4-aminoantipyrine + O2 -> ? + H2O (348% of the activity with phenol) [Sulistyaningdyah 2004]; propyl gallate + 4-aminoantipyrine + O2 -> ? + H2O (94% of the activity with phenol) [Sulistyaningdyah 2004]; pyrogallol + 4-aminoantipyrine + O2 -> ? + H2O (473% of the activity with phenol) [Sulistyaningdyah 2004]
Substrates and products in Albifimbria verrucaria: resorcinol + 4-aminoantipyrine + O2 -> ? + H2O (731% of the activity with phenol) [Sulistyaningdyah 2004]; veratryl alcohol + 2,2'-azinobis(3-ethylbenzothiazoline-6-sulfonic acid) + O2 -> ? + H2O [Sulistyaningdyah 2004]
Metals and ions in Albifimbria verrucaria: copper [Sulistyaningdyah 2004]
Source tissue in Albifimbria verrucaria: culture supernatant [Sulistyaningdyah 2004]
Subunits in Albifimbria verrucaria: x * 62000, SDS-PAGE [Sulistyaningdyah 2004]
Molecular weight in Albifimbria verrucaria: 62000 Da (x * 62000, SDS-PAGE) [Sulistyaningdyah 2004]
pH optimum in Albifimbria verrucaria: 8 (assay at) [Sulistyaningdyah 2004]
pH range in Albifimbria verrucaria: 8-11.5 (retains more than 80% of activity after 17 h in this pH-range) [Sulistyaningdyah 2004]
Temperature optimum in Albifimbria verrucaria: 37 °C (assay at) [Sulistyaningdyah 2004]
Thermal stability in Albifimbria verrucaria: 50 °C (60 min, more than 80% residual activity) [Sulistyaningdyah 2004]; 60 °C (60 min, 25% residual activity) [Sulistyaningdyah 2004]
Application in Albifimbria verrucaria: degradation (enzyme shows dye-decolourizing activity against several anthraquinone dyes, azo dyes, polymeric dyes and others) [Sulistyaningdyah 2004]; environmental protection (laccases are very important in removing environmental pollutants, detoxification from wastewater) [Khatami 2022]; industry (application of laccases in chemical processes and industrial usages, such as bioremediation, nanobiotechnology, woodworking industries, bleaching of paper pulp, dyeing in the textile industry) [Khatami 2022]

Protein in Bacillus vallismortis: studied in [Sun 2017]; S5MW00 [Guan 2018]
Substrates and products in Bacillus vallismortis: 2,2'-azino-bis-(3-ethylbenzthiazoline-6-sulfonic acid) + O2 -> ? [Sun 2017]; Malachite green is efficiently degraded by recombinant laccase, especially in combination with mediators [Sun 2017]; syringaldazine + O2 -> ? [Sun 2017, Guan 2018]; 2,2'-azino-bis(3-ethylbenzothiazoline-6-sulfonic acid) + O2 -> ? [Guan 2018]; acetosyringone + O2 -> ? [Guan 2018]; Malachite Green + O2 -> ? [Guan 2018]
Metals and ions in Bacillus vallismortis: Fe2+ (5 mM, 3-11% inhibition (depending on purification method)) [Sun 2017]; K+ (5 mM, 6-12% inhibition (depending on purification method)) [Sun 2017]; Zn2+ (5 mM, 80-87% inhibition (depending on purification method)) [Sun 2017]; copper (multicopper enzyme) [Guan 2018]
Activators (+) in Bacillus vallismortis: Ca2+ (5 mM, 9-13% activation (depending on purification method)) [Sun 2017]; Cu2+ (5 mM, 33-60% activation (depending on purification method)) [Sun 2017]; Mg2+ (5 mM, 3-5% activation (depending on purification method)) [Sun 2017]; Mn2+ (5 mM, 5-10% activation (depending on purification method)) [Sun 2017]
Inhibitors (-) in Bacillus vallismortis: EDTA (5 mM, 84-87% inhibition (depending on purification method)) [Sun 2017]; L-cysteine (0.1 mM, complete inhibition) [Sun 2017]; NaCl (500 mM, 52-59% inhibition (depending on purification method)) [Sun 2017]; SDS (1 mM, 37-41% inhibition (depending on purification method)) [Sun 2017]
KM in Bacillus vallismortis: 0.358 mM for 2,2'-azino-bis-(3-ethylbenzthiazoline-6-sulfonic acid) (45°C, pH 5.0) [Sun 2017]; 0.379 mM for syringaldazine (45°C, pH 7.4) [Sun 2017]
Molecular weight in Bacillus vallismortis: 70000 Da [Guan 2018]
pH optimum in Bacillus vallismortis: 4.8 (substrate: 2,2'-azino-bis-(3-ethylbenzthiazoline-6-sulfonic acid)) [Sun 2017]; 7.4 (substrate: syringaldazine) [Sun 2017, Guan 2018]; 4.8 (substrate: 2,2'-azino-bis(3-ethylbenzothiazoline-6-sulfonic acid)) [Guan 2018]
Temperature optimum in Bacillus vallismortis: 84 °C [Sun 2017]; 85 °C (substrate: 2,2'-azino-bis(3-ethylbenzothiazoline-6-sulfonic acid)) [Guan 2018]
pH stability in Bacillus vallismortis: 3 (10 days, 75-80% loss of activity (depending on purification method)) [Sun 2017]; 7 (10 days, 30-40% loss of activity (depending on purification method)) [Sun 2017]; 8 (10 days, 10-20% loss of activity (depending on purification method)) [Sun 2017]
Thermal stability in Bacillus vallismortis: 70 °C (after incubation for 10 h the residual activity is greater than 50%. Activity increases by more than 120% after 1 h incubation) [Sun 2017]; 80 °C (ativity increases by nearly 90% after 1 h incubation) [Sun 2017]; 70 °C (10 h, more than 50% of activity) [Guan 2018]
Cloning in Bacillus vallismortis: expression in Escherichia coli BL21 (DE3) [Sun 2017]; expression in Escherichia coli [Guan 2018]
Names used in Bacillus vallismortis: Benzenediol:oxygen oxidoreductase [Guan 2018]

Protein in Ganoderma lucidum: studied in [Lalitha Kumari 1972, Ko 2001]; V9PQZ7 [Morales-Alvarez 2017]
Substrates and products in Ganoderma lucidum: 2 catechol + O2 -> 2 6-hydroxycyclohexa-2,4-dienone + 2 H2O [Lalitha Kumari 1972]; pyrogallol + O2 -> ? [Lalitha Kumari 1972]; quinol + O2 -> ? + H2O [Lalitha Kumari 1972]; 2,2'-azinobis(3-ethylbenzothiazoline-6-sulfonic acid) + O2 -> ? [Ko 2001]; 2,2-azino-bis-(3-ethylbenzthiazoline-6-sulfonic acid) + O2 -> ? [Morales-Alvarez 2017]
Inhibitors (-) in Ganoderma lucidum: azide [Lalitha Kumari 1972]; CN- [Lalitha Kumari 1972]; cysteine [Lalitha Kumari 1972]; diethyldithiocarbamate [Lalitha Kumari 1972]; glutathione [Lalitha Kumari 1972]; Salicylaldoxime [Lalitha Kumari 1972]
KM in Ganoderma lucidum: 0.029 mM for hydroquinone [Lalitha Kumari 1972]; 0.05 mM for catechol [Lalitha Kumari 1972]; 0.004 mM for 2,2'-azinobis(3-ethylbenzothiazoline-6-sulfonic acid) [Ko 2001]; 0.0536 mM for 2,2-azino-bis-(3-ethylbenzthiazoline-6-sulfonic acid) (25°C, pH 4.5) [Morales-Alvarez 2017]
Localisation in Ganoderma lucidum: extracellular [Lalitha Kumari 1972]
Source tissue in Ganoderma lucidum: culture filtrate [Lalitha Kumari 1972]
Post-translational modification in Ganoderma lucidum: glycoprotein (sugar content 7-10%, N-linked) [Ko 2001]
Molecular weight in Ganoderma lucidum: 65000-68000 Da (gel filtration, 3 isoenzymes) [Ko 2001]
pH optimum in Ganoderma lucidum: 5 (substrate hydroquinone) [Lalitha Kumari 1972]; 5.4 (substrate catechol) [Lalitha Kumari 1972]; 3.5 [Ko 2001]; 4.5 (assay at) [Morales-Alvarez 2017]
pH range in Ganoderma lucidum: 2-11 (for pH ranges between pH 2 and pH 11 enzyme activity ranges between 75 and 100%) [Morales-Alvarez 2017]
Temperature optimum in Ganoderma lucidum: 20 °C [Ko 2001]; 23 °C (assay at) [Morales-Alvarez 2017]
pH stability in Ganoderma lucidum: 2-11 (1 h, stable) [Morales-Alvarez 2017]
Thermal stability in Ganoderma lucidum: 60 °C (inactivated above) [Lalitha Kumari 1972]; 40 °C (1 h, stable up to) [Morales-Alvarez 2017]; 60 °C (1 h, 10% loss of activity) [Morales-Alvarez 2017]; 70 °C (1 h, 40% loss of activity) [Morales-Alvarez 2017]
Cloning in Ganoderma lucidum: expression in Pichia pastoris [Morales-Alvarez 2017]
Purification in Ganoderma lucidum: partial [Lalitha Kumari 1972]; three isoenzymes [Ko 2001]

Protein in Trametes villosa: studied in [Xu 2001, Bukh 2006, Zille 2005, Ghosh 2008, BRENDA reference 763986]
Reaction and mechanism in Trametes villosa: 4 benzenediol + O2 = 4 benzosemiquinone + 2 H2O (reaction mechanism of the reduction of dioxygen to water, second-order rate constant for the reaction with dioxygen, ping-pong mechanism, kinetic model) [Bukh 2006]
Substrates and products in Trametes villosa: 2,2'-azinobis(3-ethylbenzothiazoline-6-sulfonic acid) + O2 -> ? [Xu 2001]; methyl syringate -> ? + H2O [Xu 2001]; 4-hydroxybenzoic acid + O2 -> ? [Bukh 2006]; 4-hydroxyphenylacetic acid + O2 -> ? (second-order rate constant for the reaction with dioxygen) [Bukh 2006]; guaiacolsulfonic acid + O2 -> ? [Bukh 2006]; hydroquinone + O2 -> ? [Bukh 2006]; 3-(4-dimethylamino-1-phenylazo) benzene sulfonic acid sodium salt + O2 -> ? (i.e. methyl orange, decolorization of the azo dye) [Zille 2005]; catechol + 1/2 O2 -> 1,2-benzoquinone + H2O [Zille 2005]
Metals and ions in Trametes villosa: Cu2+ (blue multi-copper oxidase) [Bukh 2006]; copper (multicopper enzyme) [BRENDA reference 763986]
Activators (+) in Trametes villosa: 1-hydroxybenzotriazole (highly activating) [Zille 2005]
KM in Trametes villosa: dependency on source of enzyme, pH, inhibition by F- [Xu 2001]; transient/stopped-flow and steady-state kinetics, modeling [Bukh 2006]; kinetics with Michaelis-Menten constants obtained from amperometric measurements, kinetics of coupled reaction with catechol and 1-hydroxybenzotriazole, overview [Zille 2005]; 0.0004 mM for 3-(4-dimethylamino-1-phenylazo) benzene sulfonic acid sodium salt (soluble enzyme in presence of 1-hydroxybenzotriazole) [Zille 2005]; 0.0007 mM for 3-(4-dimethylamino-1-phenylazo) benzene sulfonic acid sodium salt (immobilized enzyme in presence of 1-hydroxybenzotriazole) [Zille 2005]; 0.0082 mM for 3-(4-dimethylamino-1-phenylazo) benzene sulfonic acid sodium salt (soluble enzyme) [Zille 2005]; 0.0315 mM for 3-(4-dimethylamino-1-phenylazo) benzene sulfonic acid sodium salt (immobilized enzyme) [Zille 2005]; 0.147 mM for catechol (immobilized enzyme) [Zille 2005]; 0.261 mM for catechol (immobilized enzyme in presence of 1-hydroxybenzotriazole) [Zille 2005]
Function in Trametes villosa: physiological function (plant, bacterial, and insect laccases have a polymerizing role in nature, implicated in biosynthesis of lignin, melanin formation, and cuticle hardening, respectively. On the other hand, fungal laccases carry out both polymerizing (melanin synthesis and fruit body formation) as well as depolymerizing roles (lignin degradation)) [BRENDA reference 763986]
Source tissue in Trametes villosa: commercial preparation [Zille 2005]
Variants in Trametes villosa: evaluation of the oxidation and decolorization of azo dyes by the enzyme through co-immobilization of enzyme and dye on an electrode, mechanism of electron transfer, overview [Zille 2005]
Subunits in Trametes villosa: dimer (2 * 63000, recombinant enzyme, SDS-PAGE) [Bukh 2006]
Molecular weight in Trametes villosa: 63000 Da (2 * 63000, recombinant enzyme, SDS-PAGE) [Bukh 2006]
pH optimum in Trametes villosa: 5 (assay at) [Bukh 2006]
Temperature optimum in Trametes villosa: 25 °C (assay at) [Bukh 2006]
Temperature range in Trametes villosa: 10-35 °C [Bukh 2006]
pI in Trametes villosa: 3.5 (isoelectric focusing) [Bukh 2006]
Cloning in Trametes villosa: gene lcc1, expression in Aspergillus oryzae as precursor enzyme [Bukh 2006]
Purification in Trametes villosa: recombinant enzyme from Aspergillus oryzae by gel filtration, anion exchange chromatography, ammonium sulfate fractionation, hydrophobic interaction chromatography, and ultrafiltration [Bukh 2006]
Application in Trametes villosa: environmental protection (laccase is capable of efficiently removing 2,4-dimethylphenol from water at very low enzyme concentrations and hence shows great potential for cost-effective industrial applications) [Ghosh 2008]; industry (laccases can be considered as one of the most important biocatalyst which can be exploited for divergent industrial applications viz. paper pulp bleaching, fiber modification, dye decolorization, bioremediation as well as organic synthesis) [BRENDA reference 763986]; synthesis (the enzyme from Trametes villosa synthesizes benzofurans with antimicrobial and anti-inflammatory activities) [BRENDA reference 763986]

Protein in Pleurotus pulmonarius: main isoform Lcc2 [Marques De Souza 2003]; addition of phenolic and aromatic monomers to growth medium to enhance enzyme production, ferulic acid and vanillin are most efficient inducers, production of third isozyme in presence of phenolic compounds [de Souza 2004]
Substrates and products in Pleurotus pulmonarius: 2,2'-azinobis(3-ethylbenzothiazoline-6-sulfonic acid) + O2 -> ? + H2O [Marques De Souza 2003]; guaiacol + O2 -> ? + H2O [Marques De Souza 2003]; no substrate: caffeic acid, ferulic acid, tyrosine [Marques De Souza 2003]; syringaldazine + O2 -> ? [Marques De Souza 2003]
Metals and ions in Pleurotus pulmonarius: copper (Type I and type II copper center) [Marques De Souza 2003]
Inhibitors (-) in Pleurotus pulmonarius: 2-mercaptoethanol (strong) [Marques De Souza 2003]; EDTA (slight) [Marques De Souza 2003]; EGTA (slight) [Marques De Souza 2003]; Hg2+ (strong) [Marques De Souza 2003]; Mn2+ (slight) [Marques De Souza 2003]; Sodium azide (strong) [Marques De Souza 2003]
KM in Pleurotus pulmonarius: 0.012 mM for syringaldazine (pH 6.5, 40°C) [Marques De Souza 2003]; 0.21 mM for 2,2'-azinobis(3-ethylbenzothiazoline-6-sulfonic acid) (pH 4.5, 40°C) [Marques De Souza 2003]; 0.55 mM for guaiacol (pH 6.5, 40°C) [Marques De Souza 2003]
kcat in Pleurotus pulmonarius: 310 s-1 for guaiacol (pH 6.5, 40°C) [Marques De Souza 2003]; 654 s-1 for syringaldazine (pH 6.5, 40°C) [Marques De Souza 2003]; 1520 s-1 for 2,2'-azinobis(3-ethylbenzothiazoline-6-sulfonic acid) (pH 4.5, 40°C) [Marques De Souza 2003]
Specific activity in Pleurotus pulmonarius: 19750 µmol/min/mg (pH 6.5, 40°C) [Marques De Souza 2003]
Post-translational modification in Pleurotus pulmonarius: glycoprotein (44% glycosylation) [Marques De Souza 2003]
Subunits in Pleurotus pulmonarius: dimer (2 * 22400, SDS-PAGE) [Marques De Souza 2003]
Molecular weight in Pleurotus pulmonarius: 22400 Da (2 * 22400, SDS-PAGE) [Marques De Souza 2003]; 46000 Da (gel filtration) [Marques De Souza 2003]
pH range in Pleurotus pulmonarius: 4-5.5 (substrate 2,2-azinobis(3-ethylbenzothiazoline-6-sulfonic acid)) [Marques De Souza 2003]; 6-8 (substrate guaiacol) [Marques De Souza 2003]; 6.2-6.5 (substrate syringaldazine) [Marques De Souza 2003]
Temperature optimum in Pleurotus pulmonarius: 50 °C [Marques De Souza 2003]
pH stability in Pleurotus pulmonarius: 4.5-8 [Marques De Souza 2003]
Thermal stability in Pleurotus pulmonarius: 50 °C (210 min, 50% residual activity) [Marques De Souza 2003]; 60 °C (23 min, 50% residual activity) [Marques De Souza 2003]
Storage in Pleurotus pulmonarius: 4°C, pH 4.5-8.0, stable for several days [Marques De Souza 2003]
Organic solvents in Pleurotus pulmonarius: Acetone (retains high degree of activity) [Marques De Souza 2003]; acetonitrile (retains high degree of activity) [Marques De Souza 2003]
Purification in Pleurotus pulmonarius: isoform Lcc2 [Marques De Souza 2003]
Application in Pleurotus pulmonarius: synthesis (addition of phenolic and aromatic monomers to growth medium to enhance enzyme production, ferulic acid plus vanillin are most efficient inducers increasing enzyme production up to 10 times) [de Souza 2004]

Protein in Perenniporia fraxinea: studied in [Park 2008]
Substrates and products in Perenniporia fraxinea: 2,2'-azino-bis(3-ethylbenzothiazoline-6-sulfonate) + O2 -> ? + H2O [Park 2008]; 2,6-dimethoxyphenol + O2 -> ? + H2O [Park 2008]
Metals and ions in Perenniporia fraxinea: Ca2+ (1 mM, 1.14fold activation) [Park 2008]; K+ (1 mM, 1.2fold activation) [Park 2008]
Inhibitors (-) in Perenniporia fraxinea: Al3+ (1 mM, 43% inhibition) [Park 2008]; Ba2+ (1 mM, 52% inhibition) [Park 2008]; dithiothreitol (0.1 mM, 98% inhibition) [Park 2008]; DMSO (10 mM, 34% inhibition) [Park 2008]; EDTA (10 mM, 36% inhibition) [Park 2008]; L-cysteine (0.1 mM, 95% inhibition) [Park 2008]; Mn2+ (1 mM, 51% inhibition) [Park 2008]; Ni2+ (1 mM, 57% inhibition) [Park 2008]; SDS (10 mM, 21% inhibition) [Park 2008]; Sodium azide (0.1 mM, 97% inhibition) [Park 2008]
KM in Perenniporia fraxinea: 0.27 mM for 2,2'-azino-bis(3-ethylbenzothiazoline-6-sulfonate) [Park 2008]; 0.426 mM for 2,6-dimethoxyphenol [Park 2008]
kcat in Perenniporia fraxinea: 103 s-1 for 2,6-dimethoxyphenol [Park 2008]; 208 s-1 for 2,2'-azino-bis(3-ethylbenzothiazoline-6-sulfonate) [Park 2008]
Specific activity in Perenniporia fraxinea: 93.3 µmol/min/mg [Park 2008]
Source tissue in Perenniporia fraxinea: culture medium [Park 2008]
Subunits in Perenniporia fraxinea: monomer (1 * 47000, SDS-PAGE) [Park 2008]
Molecular weight in Perenniporia fraxinea: 47000 Da (1 * 47000, SDS-PAGE) [Park 2008]; 47600 Da (gel filtration) [Park 2008]
pH optimum in Perenniporia fraxinea: 3 (oxidation of 2,2'-azino-bis(3-ethylbenzothiazoline-6-sulfonate)) [Park 2008]
pH range in Perenniporia fraxinea: 2.5-5 (pH 2.5: about 85% of maximal activity, pH 5.0: about 50% of maximal activity, oxidation of 2,2'-azino-bis(3-ethylbenzothiazoline-6-sulfonate)) [Park 2008]
Temperature optimum in Perenniporia fraxinea: 70 °C (oxidation of 2,2'-azino-bis(3-ethylbenzothiazoline-6-sulfonate)) [Park 2008]
Temperature range in Perenniporia fraxinea: 20-80 °C (20°C: about 70% of maximal activity, 80°C: about 65% of maximal activity, oxidation of 2,2'-azino-bis(3-ethylbenzothiazoline-6-sulfonate)) [Park 2008]
pI in Perenniporia fraxinea: 3.8 (isoelectric focusing, pH-range: 3-5) [Park 2008]
pH stability in Perenniporia fraxinea: 3 (25°C, 1 h, stable) [Park 2008]; 5 (25°C, 1 h, about 15% loss of activity) [Park 2008]; 5.5 (25°C, 1 h, about 55% loss of activity) [Park 2008]; 6 (25°C, 1 h, about 80% loss of activity) [Park 2008]
Thermal stability in Perenniporia fraxinea: 40 °C (pH 3, 1 h, about 15% loss of activity) [Park 2008]; 50 °C (pH 3, 1 h, about 80% loss of activity) [Park 2008]; 60 °C (pH 3, 1 h, complete loss of activity) [Park 2008]

Protein in Didymosphaeria variabile: studied in [Forootanfar 2011]
Substrates and products in Didymosphaeria variabile: 2,2'-azino-bis(3-ethylbenzthiazoline-6-sulfonic acid) + O2 -> ? [Forootanfar 2011]; 2,6-dimethoxyphenol + O2 -> ? [Forootanfar 2011]; guaiacol + O2 -> ? [Forootanfar 2011]
Metals and ions in Didymosphaeria variabile: Co2+ (104.7% activity at 10 mM) [Forootanfar 2011]; Cu2+ (153.4% activity at 10 mM) [Forootanfar 2011]
Inhibitors (-) in Didymosphaeria variabile: Ca2+ (1% residual activity at 10 mM; 86.6% residual activity at 10 mM) [Forootanfar 2011]; Cd2+ (96.2% residual activity at 10 mM) [Forootanfar 2011]; dithiothreitol (complete inhibition at 0.1 mM) [Forootanfar 2011]; EDTA (6.8% residual activity at 1 mM, complete inhibition at 10 mM) [Forootanfar 2011]; Fe2+ (8.47% residual activity at 10 mM) [Forootanfar 2011]; Hg2+ (7.4% residual activity at 5 mM) [Forootanfar 2011]; Mg2+ (84.4% residual activity at 10 mM) [Forootanfar 2011]; Mn2+ (2% residual activity at 10 mM) [Forootanfar 2011]; 5 mM potassium cyanide shows no inhibitory effect on the laccase [Forootanfar 2011]; Na+ (98% residual activity at 100 mM) [Forootanfar 2011]; NaN3 (1% residual activity at 10 mM) [Forootanfar 2011]; Ni2+ (98.4% residual activity at 10 mM) [Forootanfar 2011]; Sodium thioglycolate (45.3% residual activity at 10 mM) [Forootanfar 2011]; Zn2+ (75.6% residual activity at 10 mM) [Forootanfar 2011]
KM in Didymosphaeria variabile: 0.203 mM for 2,2'-azino-bis(3-ethylbenzthiazoline-6-sulfonic acid) (in 100 mM citrate buffer, pH 4.5, at 37°C) [Forootanfar 2011]; 1.114 mM for guaiacol (in 100 mM citrate buffer, pH 4.5, at 37°C) [Forootanfar 2011]; 1.176 mM for 2,6-dimethoxyphenol (in 100 mM citrate buffer, pH 4.5, at 37°C) [Forootanfar 2011]
Specific activity in Didymosphaeria variabile: 0.85 µmol/min/mg (culture filtrate, pH 4.5, at 37°C, using 2,2'-azino-bis(3-ethylbenzthiazoline-6-sulfonic acid) as substrate) [Forootanfar 2011]; 18.4 µmol/min/mg (after 21.6fold purification, pH 4.5, at 37°C, using 2,2'-azino-bis(3-ethylbenzthiazoline-6-sulfonic acid) as substrate) [Forootanfar 2011]
Source tissue in Didymosphaeria variabile: mycelium [Forootanfar 2011]
Molecular weight in Didymosphaeria variabile: 84000 Da (SDS-PAGE) [Forootanfar 2011]
pH optimum in Didymosphaeria variabile: 4.8 [Forootanfar 2011]
pH range in Didymosphaeria variabile: 3-6.5 [Forootanfar 2011]
Temperature optimum in Didymosphaeria variabile: 50 °C [Forootanfar 2011]
Temperature range in Didymosphaeria variabile: 30-70 °C [Forootanfar 2011]
pI in Didymosphaeria variabile: 4.2 (isoelectric focusing) [Forootanfar 2011]
pH stability in Didymosphaeria variabile: 3-9 (after 24 h incubation at pH 4.8 and 4°C, 80% of the initial activity remains. After 1 h incubation, the enzyme shows about 65% activity at pH 3.0, about 75% activity at pH 4.0, about 80% activity at pH 5.0, about 60% activity at pH 6.0, about 10% activity at pH 7.0, about 5% activity at pH 8.0, and no activity at pH 9.0) [Forootanfar 2011]
Thermal stability in Didymosphaeria variabile: 4-70 °C (after 24 h incubation at pH 4.8 and 4°C, 80% of the initial activity remains. After 1 h incubation, the enzyme shows about 100% activity at 4°C, about 90% activity at 30°C, about 75% activity at 40°C, about 50% activity at 50°C, about 5% activity at 60°C, and no activity at 70°C) [Forootanfar 2011]
Purification in Didymosphaeria variabile: ammonium sulfate precipitation, Q-Sepharose column chromatography and Sephadex G-100 gel filtration [Forootanfar 2011]
Names used in Didymosphaeria variabile: benzenediol: oxygen oxidoreductase [Forootanfar 2011]

Protein in Streptomyces griseorubens: studied in [Feng 2015]
Substrates and products in Streptomyces griseorubens: 2,2'-azino-bis-(3-ethylbenzthiazoline-6-sulfonic acid) + O2 -> ? [Feng 2015]; 2,6-dimethoxyphenol + O2 -> ? [Feng 2015]; guaiacol + O2 -> ? [Feng 2015]; syringaldazine + O2 -> ? [Feng 2015]
Metals and ions in Streptomyces griseorubens: CuCl2 (1 mM, increases activity by 28.5%) [Feng 2015]; MnCl2 (1 mM, increases activity by 11.7%) [Feng 2015]
Inhibitors (-) in Streptomyces griseorubens: CdCl2 (1 mM, 24.6% inhibition) [Feng 2015]; CoCl2 (1 mM, 20.8% inhibition) [Feng 2015]; dithiothreitol (1 mM, 10% loss of activity) [Feng 2015]; EDTA (1 mM, 62% loss of activity) [Feng 2015]; HgCl2 (1 mM, 33.3% inhibition) [Feng 2015]; NaN3 (1 mM, 5.5% loss of activity) [Feng 2015]; SDS (1 mM, 20% loss of activity) [Feng 2015]
kcat in Streptomyces griseorubens: 0.058 s-1 for 2,6-dimethoxyphenol (25°C, pH 9.0) [Feng 2015]; 0.337 s-1 for syringaldazine (25°C, pH 8.0) [Feng 2015]; 7.7 s-1 for 2,2'-azino-bis-(3-ethylbenzthiazoline-6-sulfonic acid) (25°C, pH 4.0) [Feng 2015]
Expression in Streptomyces griseorubens: up-regulated (expression levels were are upregulated with the stimulation of rice straw or lignin. However, it iss expressed in relative low levels when induced by cellulose, xylan, pectin or glucose) [Feng 2015]
Localisation in Streptomyces griseorubens: extracellular [Feng 2015]
pH optimum in Streptomyces griseorubens: 4 (substrate: 2,2'-azino-bis-(3-ethylbenzthiazoline-6-sulfonic acid)) [Feng 2015]; 8 (substrate: syringaldazine) [Feng 2015]; 9 (substrate: 2,6-dimethoxyphenol) [Feng 2015]; 10 (substrate: guaiacol) [Feng 2015]
pH stability in Streptomyces griseorubens: 3 (complete loss of activity within 1 day) [Feng 2015]; 4-5 (enzyme loses 50% activity within 2 days) [Feng 2015]; 7-11 (the enzyme retains over 50% residual activity after 5-day incubation) [Feng 2015]; 10 (highest stability is observed at pH 10.0 with an approximately residual activity of 90% after 5 days) [Feng 2015]
Thermal stability in Streptomyces griseorubens: 30 °C (8 h, 40% loss of activity) [Feng 2015]; 40 °C (8 h, 60% loss of activity) [Feng 2015]; 50 °C (8 h, 70% loss of activity) [Feng 2015]; 60 °C (8 h, 90% loss of activity) [Feng 2015]; 70 °C (8 h, complete loss of activity) [Feng 2015]
Cloning in Streptomyces griseorubens: expression in Escherichia coli [Feng 2015]
Application in Streptomyces griseorubens: degradation (laccase can be efficiently used to decolorize synthetic dye and help in waste water treatment. The enzyme alone can decolourize indigo carmine partially after 60-min incubation at 45 °C. Decolorization is much more efficient in the presence of syringaldehyde. Nearly 90 % decolorization is observed within 20 min) [Feng 2015]; environmental protection (laccase can be efficiently used to decolorize synthetic dye and help in waste water treatment. The enzyme alone can decolorize indigo carmine partially after 60-min incubation at 45°C. Decolorization is much more efficient in the presence of syringaldehyde. Nearly 90 % decolorization is observed within 20 min) [Feng 2015]

Protein in Steccherinum ochraceum: three laccase isoforms: laccases I, II and III [Chernykh 2008]
Substrates and products in Steccherinum ochraceum: 2,2'-azino-bis(3-ethylbenzthiazoline-6-sulfonic acid) + O2 -> ? [Chernykh 2008]; 2,4-dimethylphenol + O2 -> ? [Chernykh 2008]; 2,6-dimethoxyphenol + O2 -> ? [Chernykh 2008]; 2,6-dimethylphenol + O2 -> ? [Chernykh 2008]; 2-methylphenol + O2 -> ? (i.e. guaiacol) [Chernykh 2008]; catechol + O2 -> ? [Chernykh 2008]; coniferyl alcohol + O2 -> ? [Chernykh 2008]; isozyme laccase II shows a higher activity and wider substrate specificity compared to the other isozymes, overview [Chernykh 2008]; syringaldazine + O2 -> ? [Chernykh 2008]
Metals and ions in Steccherinum ochraceum: Cu2+ (a copper enzyme with type I Cu2+) [Chernykh 2008]
Specific activity in Steccherinum ochraceum: 19 µmol/min/mg (purified isozyme laccase I) [Chernykh 2008]; 20.5 µmol/min/mg (purified isozyme laccase III) [Chernykh 2008]; 22.3 µmol/min/mg (purified isozyme laccase II) [Chernykh 2008]
Localisation in Steccherinum ochraceum: extracellular (high activity) [Chernykh 2008]
Subunits in Steccherinum ochraceum: x * 57000, isozyme laccase I, SDS-PAGE, x * 59000, isozyme laccase II, SDS-PAGE, x * 63000, isozyme laccase III, SDS-PAGE [Chernykh 2008]
Molecular weight in Steccherinum ochraceum: 57000 Da (x * 57000, isozyme laccase I, SDS-PAGE, x * 59000, isozyme laccase II, SDS-PAGE, x * 63000, isozyme laccase III, SDS-PAGE) [Chernykh 2008]; 59000 Da (x * 57000, isozyme laccase I, SDS-PAGE, x * 59000, isozyme laccase II, SDS-PAGE, x * 63000, isozyme laccase III, SDS-PAGE) [Chernykh 2008]; 63000 Da (x * 57000, isozyme laccase I, SDS-PAGE, x * 59000, isozyme laccase II, SDS-PAGE, x * 63000, isozyme laccase III, SDS-PAGE) [Chernykh 2008]
pH optimum in Steccherinum ochraceum: the pH optima of the isozymes with substrate 2,2'-azinobis(3-ethylbenzo-6-thiazolinesulfonic) acid are in the range of pH 1.2-2.0 [Chernykh 2008]; 4-5 (isozyme laccase I, dependent on the substrate) [Chernykh 2008]; 4.5-5 (isozyme laccase II) [Chernykh 2008]; 4.5-5 (isozyme laccase III) [Chernykh 2008]
pH range in Steccherinum ochraceum: 2-6 [Chernykh 2008]
Temperature optimum in Steccherinum ochraceum: 70 °C (isozyme laccase I) [Chernykh 2008]; 75 °C (isozyme laccase II) [Chernykh 2008]; 80 °C (isozyme laccase III) [Chernykh 2008]
Temperature range in Steccherinum ochraceum: 25-80 °C [Chernykh 2008]
pH stability in Steccherinum ochraceum: 2-6 (purified isozymes, 25°C, 1 week, stable) [Chernykh 2008]
Thermal stability in Steccherinum ochraceum: 60 °C (purified isozymes, half-lives are 5-6 h, after 8 h 20% remaining activity for isozyme laccase I, 40% for laccase II and III) [Chernykh 2008]; 70 °C (purified isozymes, 8-15% remainng activity after 4 h, 50% remaining activity after 1.7 h) [Chernykh 2008]
Purification in Steccherinum ochraceum: native isozymes about 50fold by anion exchange chromatography and gel filtration [Chernykh 2008]
Names used in Steccherinum ochraceum: the enzyme is a polyphenol oxidase belonging to the family of multi-copper oxidases [Chernykh 2008]; p-diphenol dioxygen oxidoreductase [Chernykh 2008]

References:
[Lalitha Kumari 1972] Lalitha Kumari, H.; Sirsi, M. Purification and properties of laccase from Ganoderma lucidum (1972), Arch. Mikrobiol., 84, 350-357.
[Xu 2001] Xu, F. Dioxygen reactivity of laccase: dependence on laccase source, pH, and anion inhibition (2001), Appl. Biochem. Biotechnol., 95, 125-133.
[Ko 2001] Ko, E.M.; Leem, Y.E.; Choi, H.T. Purification and characterization of laccase isozymes from the white-rot basidiomycete Ganoderma lucidum (2001), Appl. Microbiol. Biotechnol., 57, 98-102.
[Sulistyaningdyah 2004] Sulistyaningdyah, W.T.; Ogawa, J.; Tanaka, H.; Maeda, C.; Shimizu, S. Characterization of alkaliphilic laccase activity in the culture supernatant of Myrothecium verrucaria 24G-4 in comparison with bilirubin oxidase (2004), FEMS Microbiol. Lett., 230, 209-214.
[Marques De Souza 2003] Marques De Souza, C.G.; Peralta, R.M. Purification and characterization of the main laccase produced by the white-rot fungus Pleurotus pulmonarius on wheat bran solid state medium (2003), J. Basic Microbiol., 43, 278-286.
[de Souza 2004] de Souza, C.G.; Tychanowicz, G.K.; de Souza, D.F.; Peralta, R.M. Production of laccase isoforms by Pleurotus pulmonarius in response to presence of phenolic and aromatic compounds (2004), J. Basic Microbiol., 44, 129-136.
[Bukh 2006] Bukh, C.; Lund, M.; Bjerrum, M.J. Kinetic studies on the reaction between Trametes villosa laccase and dioxygen (2006), J. Inorg. Biochem., 100, 1547-1557.
[Zille 2005] Zille, A.; Munteanu, F.; Guebitz, G.M.; Cavaco-Paulo, A. Laccase kinetics of degradation and coupling reactions (2005), J. Mol. Catal. B, 33, 23-28.
[Ghosh 2008] Ghosh, J.P.; Taylor, K.E.; Bewtra, J.K.; Biswas, N. Laccase-catalyzed removal of 2,4-dimethylphenol from synthetic wastewater: effect of polyethylene glycol and dissolved oxygen (2008), Chemosphere, 71, 1709-1717.
[Park 2008] Park, K.M.; Park, S.S. Purification and characterization of laccase from basidiomycete Fomitella fraxinea (2008), J. Microbiol. Biotechnol., 18, 670-675.
[Chernykh 2008] Chernykh, A.; Myasoedova, N.; Kolomytseva, M.; Ferraroni, M.; Briganti, F.; Scozzafava, A.; Golovleva, L. Laccase isoforms with unusual properties from the basidiomycete Steccherinum ochraceum strain 1833 (2008), J. Appl. Microbiol., 105, 2065-2075.
[Forootanfar 2011] Forootanfar, H.; Faramarzi, M.A.; Shahverdi, A.R.; Yazdi, M.T. Purification and biochemical characterization of extracellular laccase from the ascomycete Paraconiothyrium variabile (2011), Biores. Technol., 102, 1808-1814.
[Feng 2015] Feng, H.; Zhang, D.; Sun, Y.; Zhi, Y.; Mao, L.; Luo, Y.; Xu, L.; Wang, L.; Zhou, P. Expression and characterization of a recombinant laccase with alkalistable and thermostable properties from Streptomyces griseorubens JSD-1 (2015), Appl. Biochem. Biotechnol., 176, 547-562 .
[Morales-Alvarez 2017] Morales-Alvarez, E.D.; Rivera-Hoyos, C.M.; Cardozo-Bernal, A.M.; Poutou-Pinales, R.A.; Pedroza-Rodriguez, A.M.; Diaz-Rincon, D.J.; Rodriguez-Lopez, A.; Almeciga-Diaz, C.J.; Cuervo-Patino, C.L. Plackett-Burman Design for rGILCC1 laccase activity enhancement in Pichia pastoris concentrated enzyme kinetic characterization (2017), Enzyme Res., 2017, 5947581 .
[Sun 2017] Sun, J.; Zheng, M.; Lu, Z.; Lu, F.; Zhang, C. Heterologous production of a temperature and pH-stable laccase from Bacillus vallismortis fmb-103 in Escherichia coli and its application (2017), Process Biochem., 55, 77-84 .
[BRENDA reference 763986] BRENDA reference 763986 
[Khatami 2022] Khatami, S.H.; Vakili, O.; Movahedpour, A.; Ghesmati, Z.; Ghasemi, H.; Taheri-Anganeh, M. Laccase Various types and applications (2022), Biotechnol. Appl. Biochem., FEHLT, 0000 .
[Guan 2018] Guan, Z.B.; Luo, Q.; Wang, H.R.; Chen, Y.; Liao, X.R. Bacterial laccases promising biological green tools for industrial applications (2018), Cell. Mol. Life Sci., 75, 3569-3592 .